PIK3CD: innate immunity interactions
Curated in InnateDB. Organism: Homo sapiens.

GNB2L1 physically interacts with PIK3CD (physical interaction). coimmunoprecipitation, epithelial cell, prostate cancer cell line, PMID 11801604
HRAS physically interacts with PIK3CD (physical interaction). gst pull down, PMID 9113989; two hybrid, PMID 10545207; two hybrid, PMID 10922060
PIK3CD physically interacts with PIK3R3 (physical interaction). gst pull down, PMID 9113989
PIK3R1 physically interacts with PIK3CD (physical interaction). gst pull down, PMID 9113989; coimmunoprecipitation, platelet, blood, PMID 12147247; pull down, PMID 9113989
PIK3R2 physically interacts with PIK3CD (physical interaction). gst pull down, PMID 9113989; pull down, PMID 9113989
Phosphorylation of PIK3CD by PIK3CD (phosphorylation; PIK3CD as enzyme, PIK3CD as enzyme target). in-gel kinase assay, PMID 9113989